MNXR194536: reaction in the MetaNetX namespace

Reaction: (5R)-5-hydroxy-L-lysyl-[collagen] (MNXM1090558) + L-methionyl-[collagen] (MNXM1135037) + H2O2 (MNXM732620) = [collagen]-(5R)-5-hydroxy-L-lysyl-N-S-L-methionyl-[collagen] (MNXM1135038) + 2 H2O (WATER)
Not balanced or not checked.
Compounds:
- (5R)-5-hydroxy-L-lysyl-[collagen] (MNXM1090558; rheaG:12752)
- L-methionyl-[collagen] (MNXM1135037; rheaG:16949)
- H2O2 (MNXM732620; chebi:16240), H2O2, charge 0, SMILES [H]OO[H]
- [collagen]-(5R)-5-hydroxy-L-lysyl-N-S-L-methionyl-[collagen] (MNXM1135038; rheaG:16950)
- H2O (WATER; mnx:WATER), H2O, charge 0, SMILES [H]O[H]

The same reaction in each source database:
- Rhea 66008: (5R)-5-hydroxy-L-lysyl-[collagen] + L-methionyl-[collagen] + H2O2 = [collagen]-(5R)-5-hydroxy-L-lysyl-N-S-L-methionyl-[collagen] + 2 H2O + H(+)
